MNXR172401: D-lactate dehydrogenase (acceptor)

Reaction: (R)-lactate + 5-methylphenazinium methyl sulfate = Reduced phenazine methosulfate + pyruvate
Not balanced or not checked.
EC numbers: 1.1.99.6 (D-lactate dehydrogenase (acceptor))

The same reaction in each source database:
- SABIO-RK 14551: D-Lactate + Phenazine methosulfate = Pyruvate + Reduced phenazine methosulfate
